Peptidoglycan biosynthesis in Acaryochloris marina (strain MBIC 11017)

Class: Cell wall biogenesis

Member: D-alanine--D-alanine ligase, gene ddl (AM1_3124), UniProt B0CEL5, EC 6.3.2.4
  2 D-alanine + ATP = D-alanyl-D-alanine + ADP + phosphate + H(+) [RHEA:11224]
  Cofactors: Mg(2+), Mn(2+)
  Location: Cytoplasm
  Evidence for the pathway: by sequence model
Member: Phospho-N-acetylmuramoyl-pentapeptide-transferase, gene mraY (AM1_5787), UniProt B0BZI7, EC 2.7.8.13
  UDP-N-acetyl-alpha-D-muramoyl-L-alanyl-gamma-D-glutamyl-meso-2,6-diaminopimeloyl-D-alanyl-D-alanine + di-trans,octa-cis-undecaprenyl phosphate = di-trans,octa-cis-undecaprenyl diphospho-N-acetyl-alpha-D-muramoyl-L-alanyl-D-glutamyl-meso-2,6-diaminopimeloyl-D-alanyl-D-alanine + UMP [RHEA:28386]
  Cofactors: Mg(2+)
  Location: Cell inner membrane; Multi-pass membrane protein
  Evidence for the pathway: by sequence model
Member: UDP-N-acetylenolpyruvoylglucosamine reductase, gene murB (AM1_1799), UniProt B0CCD5, EC 1.3.1.98
  UDP-N-acetyl-alpha-D-muramate + NADP(+) = UDP-N-acetyl-3-O-(1-carboxyvinyl)-alpha-D-glucosamine + NADPH + H(+) [RHEA:12248]
  Cofactors: FAD
  Location: Cytoplasm
  Evidence for the pathway: by sequence model
Member: UDP-N-acetylmuramate--L-alanine ligase, gene murC (AM1_1800), UniProt B0CCD6, EC 6.3.2.8
  UDP-N-acetyl-alpha-D-muramate + L-alanine + ATP = UDP-N-acetyl-alpha-D-muramoyl-L-alanine + ADP + phosphate + H(+) [RHEA:23372]
  Location: Cytoplasm
  Evidence for the pathway: by sequence model
Member: UDP-N-acetylmuramoylalanine--D-glutamate ligase, gene murD (AM1_1525), UniProt B0C915, EC 6.3.2.9
  UDP-N-acetyl-alpha-D-muramoyl-L-alanine + D-glutamate + ATP = UDP-N-acetyl-alpha-D-muramoyl-L-alanyl-D-glutamate + ADP + phosphate + H(+) [RHEA:16429]
  Location: Cytoplasm
  Evidence for the pathway: by sequence model
